Pathway figure: Functions of mono-ADP-ribosylating ARTD (ADP-ribosyltransferase diphtheria toxin-like) enzymes and of mono-ADP-ribosylating Sirtuins in signaling
Paper: Intracellular Mono-ADP-Ribosylation in Signaling and Disease. Mareike Bütepage, et al. Cells. 2015 Dec;4(4):569-595. PMC4695847, Figure 1
Possible Homo sapiens genes, matched automatically to the figure's text: GSK3B, SIRT4, SIRT6, STAT6, ARNT, TOX, AHR, IL4

Caption: Functions of mono-ADP-ribosylating ARTD (ADP-ribosyltransferase diphtheria toxin-like) enzymes and of mono-ADP-ribosylating Sirtuins in signaling. Nuclear functions have been reported for ARTD8, ARTD9, ARTD10, ARTD14 and for SIRT6. ARTD8 has been described to regulate Signal Transducer and Activator of Transcription (STAT) 6-dependent gene expression, whereas ARTD8 and ARTD9 influence STAT1-dependent gene expression. Besides regulating STAT transcription factors, ARTD8 as well as ARTD10 and SIRT6 have been linked to DNA damage repair. ARTD14 interferes with AHR/ARNT (aryl hydrocarbon receptor/AHR nuclear translocator) driven gene expression. Moreover, SIRT6 regulates retrotransposon silencing. ARTD15 is localized to either the nuclear envelope where it influences nuclear-cytoplasmic shuttling or to the endoplasmic reticulum (ER) where it controls the unfolded protein response by modification of IRE1α (inositol requiring enzyme 1) and PERK (protein kinase RNA-like ER kinase). ARTD7, ARTD8 and ARTD12 are associated with stress granule formation. In addition, ARTD12 localizes to the autophagy receptor p62 and might be a player in the regulation of the NF-κB signaling pathway. Similarly, ARTD10 co-localizes with p62 in an ubiquitin-dependent manner and represses NF-κB signaling. ARTD10, ARTD12 and ARTD14 have been suggested to inhibit translation as well as viral replication. SIRT4 is localized to mitochondria and regulates glutamate dehydrogenase (GDH) activity and glutamine metabolism. For more details see the text.
